Potential mechanisms of immuostimulatory effects of Coriolus versicolor
Immunomodulatory Properties of Coriolus versicolor: The Role of Polysaccharopeptide. Mohammad H. Saleh, et al. Front Immunol. 2017;8:1087. PMC5592279, F2

Potential mechanisms of immuostimulatory effects of Coriolus versicolor. (A) Detection of polysaccharopeptide (PSP) by TLR(s) (and perhaps other receptors) on T lymphocytes initiates signaling cascades, such as the p38 MAPK pathway, leading to enhanced T cell proliferation and the release of largely pro-inflammatory cytokines such as IL-2 and IFN-γ. (B) Binding of PSP to any/all of Dectin-1, CR3, or TLRs on macrophages leads to the activation of genetic events that increase phagocytic activity and induces the production of oxidative radicals and cytokines such as tumor necrosis factor-α. (C) Recognition of PSP by the BCR leads to B cell activation, clonal proliferation, and eventual differentiation into IgM+ or IgG+ plasma and memory B cells. Alternatively, PSP may be acting on B cells in a similar fashion to T cells, non-specifically activating them through TLR(s) and leading to a general increase in polyclonal IgM and IgG levels (data not shown).

Automatic matches of the figure's words to Homo sapiens gene names (unchecked): MSMB, PSPN, PSPH, REG1A, STXBP3, RIDA, BPIFA2, CRIPTO3, CLEC7A, CD40LG, AN, CES2
